Automatic matches of the figure's words to Homo sapiens gene names (unchecked): IFNG, DAPK1, MTOR, AMBRA1, ULK1, ATG13, TRAF6, ATG14

Caption: Infectious lung disease and autophagy pathway. Invading pathogens are transferred to lysosomes by autophagy, forming autophagic lysosomes and destroying the pathogens. Autophagy makes an important contribution to host defence against various microbes, including bacteria, fungi, and viruses.
Paper: Autophagy and pulmonary disease. Shi-xia Liao, et al. Ther Adv Respir Dis. 2019 Jan-Dec;13:1753466619890538. PMC6887802, F4
Pathway figure: Infectious lung disease and autophagy pathway
